Proposed model in this study showing an overview of the abnormal flavonol accumulation and root development observed upon lydicamycin treatment
Dissecting the Herbicidal Mechanism of Microbial Natural
Product Lydicamycins Using a Deep Learning-Based Nonlinear Regression
Model. Xiaoyu Wang, et al. ACS Omega. 2024 Nov 05;9(44). PMC11541792, F3

A proposed model in this study showing an overview of the abnormal flavonol accumulation and root development observed upon lydicamycin treatment. Lydicamycin enters root cells through diffusion, initiating an aberrant synthesis of isorhamnetin. The cell diagram illustrates the biosynthetic pathway of flavonoids, although the precise molecular mechanism remains to be elucidated. Following its synthesis, isorhamnetin diffuses and undergoes vesicular trafficking between cells, potentially interacting with PIN proteins. This interaction perturbs the polar transport of auxin, resulting in its accumulation in pericycle cells. Subsequent auxin build up stimulates lateral root growth
